Organism: Homo sapiens
Source: ComPPI, location

Members (14595):
1. MAP7D2, MAP7D3, MAP9, MAPDA, MAPK1, MAPK10, MAPK11, MAPK12, MAPK13, MAPK14, MAPK15, MAPK1IP1L, MAPK3, MAPK4, MAPK6, MAPK7, MAPK8, MAPK8IP1, MAPK8IP2, MAPK8IP3, MAPK9, MAPKAP1, MAPKAPK2, MAPKAPK3, MAPKAPK5, MAPKBP1, MAPRE1, MAPRE2, MAPRE3, MAPT, MARCHF1, MARCHF10, MARCHF2, MARCHF3, MARCHF7, MARCHF8, MARCKS, MARCKSL1, MARCO, MARF1, MARK1, MARK2, MARK3, MARK4, MARS1, MARS2, MARVELD2, MASP1, MAST1, MAST2
2. MAST3, MAST4, MASTL, MAT1A, MAT2A, MAT2B, MATCAP1, MATCAP2, MATK, MATR3, MAU2, MAVS, MAX, MB, MB21D2, MBD1, MBD2, MBD6, MBIP, MBLAC2, MBNL1, MBNL3, MBOAT2, MBOAT7, MBP, MBTD1, MBTPS1, MBTPS2, MCC, MCF2, MCF2L, MCF2L2, MCFD2, MCL1, MCM10, MCM2, MCM3, MCM3AP, MCM7, MCM8, MCMBP, MCMDC2, MCOLN1, MCOLN2, MCOLN3, MCRIP1, MCRIP2, MCRS1, MCTP2, MCTS1
3. MCUB, MDFI, MDFIC, MDH1, MDH1B, MDK, MDM1, MDM2, MDM4, MDN1, ME1, MEA1, MEAK7, MECOM, MECP2, MECR, MED10, MED11, MED15, MED17, MED19, MED20, MED21, MED22, MED23, MED25, MED26, MED27, MED28, MED9, MEDAG, MEF2A, MEF2C, MEF2D, MEFV, MEGF6, MEIG1, MEIOB, MEIOC, MEIS2, MELK, MEMO1, MEN1, MEOX1, MEOX2, MERTK, MESD, MESP2, MEST, MET
4. METAP1, METAP1D, METAP2, METRN, METTL1, METTL13, METTL14, METTL15, METTL16, METTL17, METTL18, METTL21A, METTL21C, METTL23, METTL25, METTL25B, METTL27, METTL2A, METTL2B, METTL3, METTL5, METTL6, METTL8, METTL9, MEX3A, MEX3B, MEX3C, MEX3D, MFF, MFGE8, MFHAS1, MFI, MFN1, MFN2, MFSD13A, MFSD14A, MFSD14B, MFSD3, MFSD6, MFSD8, MGA, MGAM, MGAT5, MGAT5B, MGLL, MGRN1, MGST1, MGST2, MGST3, MIA3
5. MIB1, MIB2, MICA, MICAL1, MICAL2, MICAL3, MICALL1, MICALL2, MICB, MID1, MID1IP1, MID2, MIDEAS, MIDN, MIEF1, MIEF2, MIEN1, MIER1, MIER2, MIER3, MIF, MIF4GD, MIGA1, MIGA2, MIIP, MINDY1, MINDY2, MINDY3, MINDY4, MINK1, MINPP1, MIOS, MIPOL1, MIR1915HG, MIS12, MIS18A, MIS18BP1, MISP, MISP3, MITD1, MIX23, MKKS, MKLN1, MKNK1, MKNK2, MKRN1, MKRN2, MKRN3, MKRN9P, MKS1
6. MLC1, MLEC, MLF1, MLF2, MLH3, MLKL, MLLT1, MLLT10, MLLT11, MLLT3, MLPH, MLST8, MLX, MLXIP, MLXIPL, MLYCD, MMAA, MMACHC, MMADHC, MMD, MMD2, MME, MMP1, MMP10, MMP12, MMP14, MMP15, MMP16, MMP19, MMP23B, MMP28, MMP3, MMP7, MMP8, MMP9, MMRN1, MMRN2, MMS19, MMS22L, MMTAG2, MMUT, MNAT1, MND1, MNDA, MNS1, MNX1, MOAP1, MOB1A, MOB1B, MOB2
7. MOB3A, MOB3C, MOB4, MOBP, MOCOS, MOCS1, MOCS2, MOCS3, MOGAT3, MOK, MON1A, MON1B, MORC2, MORC4, MORN1, MORN2, MORN3, MORN4, MORN5, MOS, MOSPD1, MOSPD2, MOSPD3, MOV10, MOV10L1, MOXD1, MPDZ, MPG, MPHOSPH10, MPHOSPH6, MPHOSPH8, MPHOSPH9, MPI, MPIG6B, MPL, MPLKIP, MPND, MPO, MPP1, MPP2, MPP3, MPP4, MPP7, MPPED2, MPRIP, MPST, MPV17, MPV17L, MPV17L2, MPZL1
8. MPZL2, MR1, MRAS, MRE11, MREG, MRFAP1, MRFAP1L1, MRGPRG-AS1, MRI1, MRM1, MRM3, MRNIP, MROH2B, MRPL1, MRPL11, MRPL12, MRPL13, MRPL16, MRPL17, MRPL19, MRPL2, MRPL20, MRPL22, MRPL23, MRPL24, MRPL27, MRPL28, MRPL3, MRPL33, MRPL34, MRPL36, MRPL38, MRPL39, MRPL4, MRPL40, MRPL41, MRPL42, MRPL50, MRPL55, MRPS10, MRPS12, MRPS14, MRPS15, MRPS16, MRPS17, MRPS18A, MRPS18B, MRPS18C, MRPS21, MRPS22
9. MRPS23, MRPS24, MRPS25, MRPS27, MRPS28, MRPS30, MRPS33, MRPS35, MRPS5, MRPS6, MRPS7, MRRF, MRTFA, MS4A14, MSANTD2, MSANTD3, MSANTD4, MSH2, MSH5, MSH6, MSI1, MSI2, MSL2, MSLN, MSN, MSRA, MSRB1, MSRB2, MSS51, MST1R, MSTO1, MSX2, MT-ND2, MT-ND3, MT-RNR2, MT1A, MT1B, MT1DP, MT1E, MT1F, MT1G, MT1H, MT1M, MT1X, MT2A, MT3, MTA1, MTA3, MTAP, MTCL1
10. MTCL2, MTCL3, MTCP1, MTDH, MTERF1, MTERF4, MTF2, MTFMT, MTFP1, MTFR1, MTFR1L, MTFR2, MTG2, MTHFD1, MTHFD1L, MTHFD2, MTHFD2L, MTHFR, MTHFS, MTHFSD, MTIF2, MTIF3, MTM1, MTMR1, MTMR10, MTMR11, MTMR12, MTMR14, MTMR2, MTMR3, MTMR4, MTMR6, MTMR7, MTMR8, MTMR9, MTNAP1, MTO1, MTOR, MTPAP, MTPN, MTR, MTREX, MTRFR, MTRR, MTSS1, MTSS2, MTTP, MTURN, MTUS1, MTUS2
11. MTX1, MUC1, MUC12, MUC13, MUC20, MUC5AC, MUC5B, MUC7, MUCL1, MUL1, MUS81, MVB12A, MVB12B, MVD, MVK, MVP, MX1, MX2, MXD1, MXD4, MXI1, MYADM, MYADML2, MYBBP1A, MYBL2, MYBPC1, MYBPC2, MYBPC3, MYBPH, MYBPHL, MYCBP, MYCBP2, MYCBPAP, MYCT1, MYD88, MYEOV, MYH1, MYH10, MYH11, MYH13, MYH14, MYH15, MYH2, MYH3, MYH4, MYH6, MYH7, MYH7B, MYH8, MYH9
12. MYL1, MYL10, MYL11, MYL12A, MYL12B, MYL2, MYL3, MYL4, MYL5, MYL6, MYL6B, MYL7, MYL9, MYLIP, MYLK, MYLK2, MYLK3, MYLK4, MYO10, MYO15A, MYO15B, MYO16, MYO18A, MYO18B, MYO19, MYO1A, MYO1B, MYO1C, MYO1D, MYO1E, MYO1F, MYO1G, MYO3A, MYO3B, MYO5A, MYO5B, MYO5C, MYO6, MYO7A, MYO7B, MYO9A, MYO9B, MYOD1, MYOF, MYOM1, MYOM2, MYOM3, MYOT, MYOZ1, MYOZ2
13. MYOZ3, MYPN, MYPOP, MYRIP, MYT1, MYT1L, MYZAP, MZB1, MZT1, MZT2A, MZT2B, Mgu, N0DVX5, N4BP2, N4BP2L2, N4BP3, NAA10, NAA11, NAA15, NAA16, NAA20, NAA25, NAA30, NAA35, NAA38, NAA40, NAA50, NAA80, NAAA, NAALADL2, NAB2, NABP1, NABP2, NACA, NACA2, NACA4P, NACAD, NACC1, NACC2, NADK, NADSYN1, NAE1, NAF1, NAGA, NAGK, NAGLU, NAGS, NAIF1, NAIP, NAMPT
14. NANOS1, NANOS2, NANOS3, NANP, NAP1L1, NAP1L2, NAP1L3, NAP1L4, NAP1L5, NAPA, NAPB, NAPEPLD, NAPG, NAPRT, NAPSA, NARF, NARS1, NARS2, NAT1, NAT10, NAT16, NAT2, NAT8, NAT8L, NAT9, NAV1, NAV3, NAXE, NBAS, NBEA, NBEAL1, NBEAL2, NBN, NBPF1, NBPF10, NBPF11, NBPF12, NBPF14, NBPF15, NBPF20, NBPF3, NBPF8, NBPF9, NBR1, NCALD, NCAM1, NCAPD2, NCAPG, NCAPG2, NCAPH
15. NCAPH2, NCBP1, NCBP2, NCBP3, NCCRP1, NCDN, NCF1, NCF1B, NCF2, NCF4, NCK1, NCK2, NCKAP1, NCKAP1L, NCKAP5, NCKAP5L, NCKIPSD, NCL, NCOA1, NCOA3, NCOA4, NCOA5, NCOA6, NCOA7, NCOR1, NCS1, NCSTN, NDC1, NDC80, NDE1, NDEL1, NDFIP1, NDFIP2, NDN, NDOR1, NDP, NDRG1, NDRG2, NDRG3, NDRG4, NDST2, NDUFA1, NDUFA11, NDUFA12, NDUFA13, NDUFA4, NDUFAB1, NDUFAF1, NDUFAF3, NDUFAF4
16. NDUFAF5, NDUFB9, NDUFC2, NDUFV1, NDUFV3, NEB, NEBL, NECAB1, NECAB2, NECAB3, NECAP1, NECAP2, NECTIN3, NEDD1, NEDD4, NEDD4L, NEDD8, NEDD9, NEFH, NEFL, NEFM, NEGR1, NEIL1, NEIL2, NEK1, NEK10, NEK11, NEK2, NEK3, NEK4, NEK5, NEK6, NEK7, NEK8, NEK9, NELFA, NELFB, NELFCD, NELL1, NELL2, NEMF, NENF, NES, NET1, NEU1, NEU2, NEU3, NEU4, NEURL1, NEURL2
17. NEURL3, NEURL4, NEUROG3, NEXN, NF1, NF2, NFASC, NFAT5, NFATC1, NFATC2, NFATC2IP, NFATC3, NFATC4, NFE2, NFE2L1, NFE2L2, NFE2L3, NFKB1, NFKB2, NFKBIA, NFKBIB, NFKBIE, NFKBIL1, NFKBIZ, NFRKB, NFS1, NFU1, NFX1, NGB, NGDN, NGEF, NGLY1, NGRN, NHEJ1, NHERF1, NHERF2, NHERF4, NHLRC2, NHLRC4, NHP2, NHSL1, NHSL2, NHSL3, NIBAN1, NIBAN2, NIBAN3, NIF3L1, NIFK, NIM1K, NIN
18. NINL, NIP7, NIPBL, NIPSNAP1, NIPSNAP2, NIPSNAP3A, NISCH, NIT1, NIT2, NKAP, NKAPD1, NKD1, NKD2, NKG7, NKIRAS1, NKIRAS2, NKTR, NKX2-5, NKX3-1, NLE1, NLK, NLN, NLRC3, NLRC4, NLRC5, NLRP1, NLRP10, NLRP12, NLRP13, NLRP14, NLRP2, NLRP3, NLRP4, NLRP5, NLRP6, NLRP7, NLRP9, NLRX1, NMB, NMBR, NMD3, NME1, NME2, NME3, NME4, NME5, NME6, NME7, NME8, NMI
19. NMNAT2, NMRAL1, NMRK1, NMRK2, NMT1, NMT2, NNAT, NNMT, NNT, NOB1, NOC2L, NOC4L, NOCT, NOD1, NOD2, NOL10, NOL11, NOL12, NOL3, NOL4L, NOL6, NOL8, NOL9, NOLC1, NOM1, NOMO1, NOMO3, NOP10, NOP14, NOP16, NOP53, NOP56, NOP58, NOP9, NOS1, NOS1AP, NOS2, NOS3, NOSIP, NOSTRIN, NOTCH3, NOTUM, NOVA1, NOX4, NOXA1, NOXO1, NOXRED1, NPAS2, NPAS3, NPAT
20. NPC1, NPC1L1, NPC2, NPDC1, NPEPL1, NPEPPS, NPEPPSL1, NPFF, NPFFR2, NPHP1, NPHP3, NPHP4, NPL, NPLOC4, NPM1, NPM2, NPM3, NPNT, NPPB, NPR1, NPR2, NPR3, NPRL2, NPRL3, NPTX1, NPTX2, NPTXR, NPY1R, NQO1, NQO2, NR0B1, NR0B2, NR1D1, NR1H2, NR1I2, NR1I3, NR2C1, NR2C2AP, NR2F1, NR2F2, NR3C1, NR4A1, NR5A1, NR5A2, NR6A1, NRAC, NRAP, NRARP, NRAS, NRBF2
21. NRBP1, NRBP2, NREP, NRF1, NRG3, NRGN, NRIP2, NRIP3, NRK, NRL, NRM, NRP1, NRP2, NRSN1, NRSN2, NRXN1, NSA2, NSDHL, NSF, NSFL1C, NSG1, NSG2, NSL1, NSMAF, NSMCE1, NSMCE3, NSMCE4A, NSMF, NSRP1, NSUN2, NSUN3, NSUN5, NSUN6, NSUN7, NT5C, NT5C1A, NT5C1B, NT5C2, NT5C3A, NT5C3B, NT5DC1, NT5DC2, NT5DC3, NT5E, NTAN1, NTAQ1, NTM, NTMT1, NTNG2, NTPCR
22. NTRK1, NTRK2, NTS, NUAK1, NUAK2, NUBP1, NUBP2, NUCB1, NUCB2, NUCKS1, NUDC, NUDCD1, NUDCD2, NUDCD3, NUDT1, NUDT10, NUDT11, NUDT12, NUDT13, NUDT14, NUDT15, NUDT16, NUDT16L1, NUDT18, NUDT2, NUDT21, NUDT3, NUDT4, NUDT4B, NUDT5, NUDT6, NUDT7, NUDT8, NUFIP1, NUFIP2, NUMA1, NUMB, NUMBL, NUP107, NUP133, NUP153, NUP155, NUP160, NUP188, NUP205, NUP214, NUP42, NUP43, NUP50, NUP54
23. NUP58, NUP62, NUP85, NUP88, NUP93, NUP98, NUPR1, NUS1, NUSAP1, NUTF2, NUTM1, NUTM2F, NVL, NWD1, NXF1, NXF2B, NXF3, NXF5, NXN, NXNL1, NXPE2, NXPE3, NXT1, NXT2, NYAP1, NYAP2, NYNRIN, NYX, O14997, O15513, O43209, O43469, O43849, O60748, O75271, O75544, O94871, O95036, O95065, O95680, O95681, O95896, OARD1, OAS1, OAS2, OAS3, OASL, OAZ1, OAZ2, OAZ3
24. OBI1, OBSCN, OBSL1, OCA2, OCC1, OCIAD2, OCM, OCM2, OCRL, ODAD1, ODAD2, ODAD3, ODAD4, ODAM, ODC1, ODF1, ODF2, ODF2L, ODR4, OFD1, OGA, OGDH, OGDHL, OGFOD1, OGFOD2, OGFR, OGFRL1, OGG1, OGT, OIP5, OLA1, OLFM1, OLFM2, OLFM3, OLFM4, OLFML2A, OLFML3, OLIG2, OLR1, OMP, ONECUT2, OPA1, OPA3, OPHN1, OPLAH, OPRK1, OPTN, OR5H6, ORAI1, ORAI3
25. ORC1, ORC2, ORC3, ORC4, ORC5, ORM1, ORM2, OS9, OSBP, OSBP2, OSBPL10, OSBPL11, OSBPL1A, OSBPL2, OSBPL3, OSBPL5, OSBPL6, OSBPL8, OSBPL9, OSCAR, OSGEP, OSGIN1, OSGIN2, OSMR, OSR1, OSTF1, OSTM1, OTOG, OTUB1, OTUB2, OTUD3, OTUD4, OTUD5, OTUD6A, OTUD6B, OTUD7A, OTUD7B, OTULIN, OTULINL, OVCA2, OVGP1, OVOL2, OXA1L, OXLD1, OXR1, OXSM, OXSR1, P2RX2, P2RX4, P2RX5
26. P2RX6, P2RX7, P2RY1, P3H1, P3H3, P3H4, P4HA1, P4HA2, P4HB, P78428, P78453, P78505, P78542, PA2G4, PAAF1, PAAT, PABIR3, PABPC1, PABPC1L, PABPC3, PABPC4, PABPC5, PABPN1, PACRG, PACRGL, PACS1, PACSIN1, PACSIN2, PACSIN3, PADI1, PADI2, PADI3, PADI4, PADI6, PAF1, PAFAH1B1, PAFAH1B2, PAFAH1B3, PAG1, PAGE1, PAGE2, PAGE3, PAGE5, PAGR1, PAH, PAICS, PAIP1, PAIP2, PAIP2B, PAK1
27. PAK1IP1, PAK2, PAK3, PAK4, PAK5, PAK6, PALB2, PALD1, PALLD, PALM, PALM2AKAP2, PALM3, PALMD, PALS1, PALS2, PAM, PAM16, PAN2, PAN3, PANK1, PANK2, PANK3, PANK4, PANX2, PAOX, PAPLN, PAPOLB, PAPOLG, PAPPA2, PAPSS2, PAQR4, PAQR5, PAQR6, PAQR7, PAQR8, PARD3, PARD3B, PARD6A, PARD6B, PARD6G, PARG, PARK7, PARM1, PARN, PARP10, PARP14, PARP15, PARP2, PARP3, PARP4
28. PARP6, PARP8, PARP9, PARS2, PARVA, PARVB, PARVG, PASK, PATJ, PATL1, PAWR, PAX2, PAX3, PAX5, PAX6, PAX8, PAXBP1, PAXIP1, PAXX, PBDC1, PBK, PBLD, PBX1, PBX3, PBX4, PBXIP1, PC, PCARE, PCBD1, PCBD2, PCBP1, PCBP2, PCBP4, PCCA, PCDH1, PCDH10, PCDH15, PCDH17, PCDH18, PCDH19, PCDH20, PCDH9, PCDHA11, PCDHA12, PCDHA4, PCDHA6, PCDHAC1, PCDHB14, PCDHB16, PCDHB3
29. PCDHGA11, PCDHGA12, PCDHGA3, PCDHGA4, PCDHGA5, PCDHGA7, PCDHGA8, PCDHGA9, PCDHGB1, PCDHGB2, PCDHGB3, PCDHGB4, PCDHGB5, PCDHGC3, PCDHGC4, PCDHGC5, PCED1A, PCED1B, PCF11, PCGF5, PCGF6, PCID2, PCIF1, PCK1, PCK2, PCLAF, PCLO, PCM1, PCMT1, PCMTD1, PCMTD2, PCNA, PCNT, PCNX2, PCNX3, PCNX4, PCOLCE, PCOLCE2, PCP2, PCP4, PCSK1N, PCSK2, PCSK7, PCSK9, PCTP, PCYOX1, PCYOX1L, PCYT1A, PCYT2, PDAP1
30. PDC, PDCD10, PDCD11, PDCD1LG2, PDCD4, PDCD5, PDCD6, PDCD6IP, PDCD7, PDCL, PDCL2, PDCL3, PDE10A, PDE1A, PDE1B, PDE1C, PDE2A, PDE3A, PDE3B, PDE4A, PDE4B, PDE4C, PDE4D, PDE4DIP, PDE5A, PDE6A, PDE6B, PDE6D, PDE7A, PDE7B, PDE8A, PDE8B, PDE9A, PDGFA, PDGFB, PDGFC, PDGFD, PDGFRA, PDGFRB, PDHA1, PDHB, PDHX, PDIA2, PDIA3, PDIA6, PDIK1L, PDK2, PDLIM1, PDLIM2, PDLIM3
31. PDLIM4, PDLIM5, PDLIM7, PDP1, PDPK1, PDPN, PDRG1, PDS5A, PDS5B, PDSS1, PDSS2, PDXDC1, PDXK, PDXP, PDYN, PDZD11, PDZD2, PDZD4, PDZD8, PDZK1, PDZK1IP1, PDZRN3, PDZRN4, PEA15, PEAK1, PEAR1, PEBP1, PEBP4, PECAM1, PECR, PEDS1, PEF1, PEG10, PELI1, PELI2, PELI3, PELO, PEMT, PENK, PER1, PER3, PERM1, PERP, PES1, PEX1, PEX10, PEX11A, PEX11B, PEX11G, PEX12
32. PEX13, PEX14, PEX16, PEX19, PEX2, PEX26, PEX3, PEX5, PEX5L, PEX6, PEX7, PF4, PF4V1, PFAS, PFDN1, PFDN2, PFDN4, PFDN5, PFDN6, PFKFB1, PFKFB2, PFKFB3, PFKL, PFKM, PFKP, PFN1, PFN2, PGA4, PGAM1, PGAM2, PGAM4, PGAP2, PGAP3, PGBD1, PGBD2, PGC, PGD, PGF, PGGHG, PGGT1B, PGK1, PGK2, PGLS, PGLYRP1, PGM1, PGM2, PGM2L1, PGM3, PGM5, PGP
33. PGPEP1, PGRMC1, PGRMC2, PGS1, PHACTR1, PHACTR2, PHACTR3, PHACTR4, PHAF1, PHAX, PHB1, PHB2, PHETA1, PHETA2, PHF1, PHF14, PHF20, PHF20L1, PHF23, PHF24, PHF5A, PHF7, PHGDH, PHKA1, PHKA2, PHKB, PHKG1, PHKG2, PHLDA1, PHLDA2, PHLDB1, PHLDB2, PHLDB3, PHLPP1, PHLPP2, PHOSPHO1, PHOSPHO2, PHOX2A, PHPT1, PHRF1, PHTF2, PHYH, PHYHD1, PHYHIP, PHYHIPL, PHYKPL, PI3, PI4K2A, PI4K2B, PI4KA
34. PI4KAP1, PI4KAP2, PI4KB, PIAS1, PIAS4, PIBF1, PICALM, PICK1, PID1, PIDD1, PIERCE1, PIERCE2, PIF1, PIGA, PIGB, PIGC, PIGF, PIGH, PIGK, PIGL, PIGN, PIGO, PIGP, PIGQ, PIGU, PIGV, PIGX, PIH1D1, PIK3AP1, PIK3C2A, PIK3C2B, PIK3C3, PIK3CA, PIK3CB, PIK3CD, PIK3CG, PIK3IP1, PIK3R1, PIK3R2, PIK3R3, PIK3R4, PIK3R5, PIK3R6, PIKFYVE, PIM1, PIM2, PIM3, PIMREG, PIN1, PINK1
35. PINX1, PIP4K2A, PIP4K2B, PIP4K2C, PIP4P1, PIP4P2, PIP5K1A, PIP5K1B, PIP5K1C, PIP5KL1, PIPOX, PIPSL, PIR, PISD, PITHD1, PITPNA, PITPNB, PITPNC1, PITPNM1, PITPNM2, PITPNM3, PIWIL1, PIWIL2, PIWIL3, PIWIL4, PJA1, PJA2, PKD1, PKD1L2, PKD2, PKD2L1, PKD2L2, PKHD1, PKIA, PKIB, PKIG, PKLR, PKM, PKMYT1, PKN1, PKN2, PKN3, PKNOX1, PKP1, PKP2, PKP3, PKP4, PLA2G12B, PLA2G15, PLA2G1B
36. PLA2G3, PLA2G4A, PLA2G4B, PLA2G4C, PLA2G4D, PLA2G4E, PLA2G4F, PLA2G6, PLA2R1, PLAA, PLAAT1, PLAAT2, PLAAT3, PLAAT4, PLAAT5, PLAC8, PLAGL1, PLAGL2, PLAT, PLB1, PLBD2, PLCB1, PLCB2, PLCB3, PLCB4, PLCD1, PLCD3, PLCD4, PLCE1, PLCG1, PLCG2, PLCH1, PLCL2, PLCXD1, PLCZ1, PLD1, PLD2, PLEC, PLEK, PLEK2, PLEKHA1, PLEKHA2, PLEKHA3, PLEKHA4, PLEKHA5, PLEKHA6, PLEKHA7, PLEKHA8, PLEKHF1, PLEKHF2
37. PLEKHG1, PLEKHG2, PLEKHG3, PLEKHG4, PLEKHG4B, PLEKHG5, PLEKHG6, PLEKHH1, PLEKHH2, PLEKHH3, PLEKHJ1, PLEKHM1, PLEKHM2, PLEKHM3, PLEKHN1, PLEKHO1, PLEKHO2, PLEKHS1, PLIN2, PLIN3, PLIN4, PLIN5, PLK1, PLK2, PLK3, PLK4, PLN, PLP2, PLPBP, PLPP5, PLPP6, PLPPR3, PLRG1, PLS1, PLS3, PLSCR1, PLSCR3, PLSCR4, PLVAP, PLXDC1, PLXNA1, PLXNA3, PLXNA4, PM20D1, PM20D2, PMAIP1, PMEPA1, PMF1, PMFBP1, PML
38. PMM1, PMM2, PMP2, PMPCA, PMS2, PMS2P3, PMVK, PNCK, PNISR, PNMA1, PNMA3, PNMA5, PNMA6A, PNMA8A, PNMT, PNN, PNOC, PNP, PNPLA1, PNPLA2, PNPLA3, PNPLA4, PNPLA5, PNPLA6, PNPLA7, PNPLA8, PNPO, PNPT1, PNRC1, PNRC2, POC1A, POC1B, POC5, PODN, PODXL, PODXL2, POF1B, POFUT1, POGK, POGLUT3, POGZ, POLA1, POLA2, POLB, POLD1, POLD4, POLE, POLE2, POLE4, POLG2
39. POLH, POLI, POLK, POLL, POLN, POLQ, POLR1A, POLR1B, POLR1G, POLR2C, POLR2D, POLR2G, POLR2H, POLR2J2, POLR2K, POLR2M, POLR3A, POLR3D, POLR3E, POLR3G, POLR3H, POM121, POM121L1P, POMC, POMGNT1, POMK, POMP, POMT1, PON2, POP1, POP4, POP5, POP7, POPDC1, POPDC3, POR, PORCN, POTED, POTEE, POTEF, POTEH, POTEKP, POU2F1, POU2F2, POU4F1, POU4F2, POU4F3, POU5F1, PPA1, PPAN
40. PPARD, PPARG, PPARGC1A, PPARGC1B, PPAT, PPBP, PPCDC, PPCS, PPEF1, PPEF2, PPFIA1, PPFIA2, PPFIA3, PPFIA4, PPFIBP1, PPFIBP2, PPHLN1, PPIA, PPIAL4A, PPIB, PPIC, PPID, PPIE, PPIF, PPIG, PPIH, PPIL1, PPIL2, PPIL3, PPIL4, PPIL6, PPIP5K1, PPIP5K2, PPL, PPM1A, PPM1B, PPM1D, PPM1E, PPM1F, PPM1G, PPM1H, PPM1J, PPM1K, PPM1L, PPM1M, PPME1, PPOX, PPP1CA, PPP1CB, PPP1CC
41. PPP1R10, PPP1R11, PPP1R12A, PPP1R12B, PPP1R12C, PPP1R13B, PPP1R13L, PPP1R14A, PPP1R14B, PPP1R14C, PPP1R15A, PPP1R15B, PPP1R16B, PPP1R18, PPP1R1A, PPP1R1B, PPP1R2, PPP1R21, PPP1R26, PPP1R27, PPP1R2B, PPP1R2C, PPP1R35, PPP1R37, PPP1R3B, PPP1R3D, PPP1R3E, PPP1R7, PPP1R8, PPP1R9A, PPP1R9B, PPP2CA, PPP2CB, PPP2R1A, PPP2R1B, PPP2R2A, PPP2R2B, PPP2R2C, PPP2R2D, PPP2R3A, PPP2R3B, PPP2R3C, PPP2R5A, PPP2R5B, PPP2R5C, PPP2R5D, PPP2R5E, PPP3CA, PPP3CB, PPP3CC
42. PPP3R1, PPP3R2, PPP4C, PPP4R1, PPP4R2, PPP4R3B, PPP4R4, PPP5C, PPP6C, PPP6R1, PPP6R2, PPP6R3, PPRC1, PPT1, PPT2, PPTC7, PPWD1, PQBP1, PRAF2, PRAG1, PRAME, PRAMEF10, PRAMEF17, PRAMEF5, PRAMEF8, PRB1, PRC1, PRCC, PRCP, PRDM1, PRDM10, PRDM11, PRDM15, PRDM16, PRDX1, PRDX2, PRDX3, PRDX4, PRDX5, PRDX6, PREP, PREPL, PREX1, PREX2, PRF1, PRICKLE1, PRICKLE2, PRICKLE3, PRIM1, PRIM2
43. PRIMA1, PRIMPOL, PRKAA1, PRKAA2, PRKAB1, PRKAB2, PRKACA, PRKACB, PRKACG, PRKAG1, PRKAG2, PRKAG3, PRKAR1A, PRKAR1B, PRKAR2A, PRKAR2B, PRKCA, PRKCB, PRKCD, PRKCE, PRKCG, PRKCH, PRKCI, PRKCQ, PRKCSH, PRKCZ, PRKD1, PRKD2, PRKD3, PRKDC, PRKG1, PRKG2, PRKN, PRKRA, PRKRIP1, PRKX, PRKY, PRM1, PRM2, PRMT1, PRMT2, PRMT3, PRMT5, PRMT6, PRMT7, PRMT8, PRMT9, PRND, PRNP, PROCR
44. PROM2, PROS1, PROSER1, PROSER2, PROSER3, PROX1, PRP4K, PRPF18, PRPF19, PRPF3, PRPF31, PRPF38B, PRPF39, PRPF4, PRPF40A, PRPF40B, PRPF6, PRPF8, PRPH, PRPH2, PRPS1, PRPS1L1, PRPS2, PRPSAP1, PRPSAP2, PRR11, PRR12, PRR13, PRR14, PRR15, PRR16, PRR19, PRR20A, PRR20B, PRR20C, PRR20D, PRR20E, PRR22, PRR23B, PRR3, PRR30, PRR32, PRR35, PRR36, PRR5, PRR5L, PRR7, PRRC1, PRRC2A, PRRC2B
45. PRRC2C, PRRG1, PRRG2, PRRT2, PRRT3, PRRT4, PRRX1, PRSS12, PRSS16, PRSS2, PRSS21, PRSS3, PRSS33, PRSS50, PRSS53, PRSS56, PRSS8, PRTFDC1, PRTG, PRTN3, PRUNE1, PRUNE2, PRX, PRXL2A, PRXL2B, PRXL2C, PSAP, PSAT1, PSD, PSD2, PSD3, PSD4, PSEN1, PSEN2, PSKH1, PSKH2, PSMA1, PSMA2, PSMA3, PSMA4, PSMA5, PSMA6, PSMA7, PSMA8, PSMB1, PSMB10, PSMB11, PSMB2, PSMB3, PSMB4
46. PSMB5, PSMB6, PSMB7, PSMB8, PSMB9, PSMC1, PSMC2, PSMC3, PSMC4, PSMC5, PSMC6, PSMD1, PSMD10, PSMD11, PSMD12, PSMD13, PSMD14, PSMD2, PSMD3, PSMD4, PSMD5, PSMD6, PSMD7, PSMD8, PSMD9, PSME1, PSME2, PSME3, PSME3IP1, PSME4, PSMF1, PSMG1, PSMG2, PSMG3, PSPH, PSRC1, PSTPIP1, PSTPIP2, PTAFR, PTAR1, PTBP1, PTBP2, PTBP3, PTCD3, PTCH1, PTCRA, PTEN, PTER, PTF1A, PTGDS
47. PTGER3, PTGES2, PTGES3, PTGFR, PTGIR, PTGR1, PTGR2, PTGR3, PTGS1, PTGS2, PTHLH, PTK2, PTK2B, PTK6, PTMA, PTMS, PTOV1, PTP4A1, PTP4A2, PTP4A3, PTPA, PTPDC1, PTPMT1, PTPN1, PTPN11, PTPN12, PTPN13, PTPN14, PTPN18, PTPN2, PTPN20, PTPN21, PTPN22, PTPN23, PTPN3, PTPN4, PTPN5, PTPN6, PTPN7, PTPN9, PTPRA, PTPRB, PTPRD, PTPRE, PTPRH, PTPRK, PTPRM, PTPRN, PTPRN2, PTPRQ
48. PTPRR, PTPRS, PTPRZ1, PTRH1, PTRH2, PTRHD1, PTS, PTTG1, PTTG1IP, PTTG2, PUDP, PUF60, PUM1, PUM2, PUM3, PUS7, PUS7L, PUSL1, PVALB, PVR, PWP1, PWP2, PWWP2B, PWWP3A, PWWP3B, PXDNL, PXK, PXMP2, PXMP4, PXN, PXT1, PXYLP1, PYCARD, PYCR3, PYDC1, PYDC2, PYGB, PYGL, PYGM, PYGO1, PYGO2, PYM1, PYROXD1, PYROXD2, Q05BJ6, Q05BQ2, Q05BV1, Q05C05, Q05C89, Q05C92
49. Q05CA2, Q05CH1, Q05CP0, Q05CP7, Q05CT3, Q05CU4, Q05CW7, Q05CZ1, Q05CZ3, Q05D08, Q05D26, Q05D28, Q05D48, Q05D74, Q05D78, Q05DB3, Q05DE3, Q05DH1, Q05DJ0, Q05DN2, Q05GC8, Q08AK7, Q08E86, Q09GN0, Q0IIN1, Q0IJ56, Q0P517, Q0P5Q0, Q0P5T0, Q0P5U8, Q0VAF8, Q0VAF9, Q0VAI0, Q0VAP0, Q0VAQ6, Q0VDC6, Q0VDG5, Q0VG75, Q0VGA5, Q0VGL2, Q12914, Q13196, Q13280, Q13727, Q13746, Q14205, Q14455, Q14666, Q14877, Q14DE0
50. Q14DL9, Q14DU5, Q14TF0, Q15607, Q15635, Q16075, Q16094, Q16221, Q16768, Q17R54, Q17RA1, Q17RV3, Q1ET61, Q1HBJ4, Q1KLZ0, Q1LZN1, Q1LZN2, Q1M0P3, Q1M0P4, Q1MSW8, Q1PSW9, Q1RLL8, Q1RMG2, Q1RN33, Q1WWM3, Q1ZYL7, Q1ZYQ1, Q24JR4, Q24JU4, Q24K27, Q2F834, Q2F837, Q2KHQ6, Q2M1I4, Q2QD09, Q2TA70, Q2TA84, Q2TAJ5, Q2TAK1, Q2TLE4, Q2TSD0, Q2TU34, Q2TU89, Q2UVF0, Q2VIK8, Q2VT96, Q2YDC4, Q31604, Q32MM7, Q32NF0
51. Q32Q12, Q32Q75, Q3B7A2, Q3KPI9, Q3KR05, Q3LIC9, Q3MI94, Q3MN80, Q3MSN4, Q3SXR9, Q3T1B0, Q3YAB7, Q3ZK31, Q3ZTS7, Q400J6, Q495U0, Q495V9, Q496M4, Q496Y1, Q498B9, Q498Y9, Q499G7, Q499L9, Q49A56, Q49AC8, Q49AD3, Q49AD9, Q49AE1, Q49AE6, Q49AF1, Q49AS9, Q4FD32, Q4FEB3, Q4G0E8, Q4G0R1, Q4G0R4, Q4G0U7, Q4G0X0, Q4G104, Q4G146, Q4G160, Q4G168, Q4G1A2, Q4G1B8, Q4JDK3, Q4KMR3, Q4KMX3, Q4KMX6, Q4KN23, Q4LE34
52. Q4LE36, Q4LE38, Q4LE43, Q4LE48, Q4LE51, Q4LE62, Q4LE65, Q4LE69, Q4LE73, Q4R1Q4, Q4V347, Q4VAX0, Q4VB86, Q4VBY6, Q4VC15, Q4VXH1, Q4VXL4, Q4VXL8, Q4W5N8, Q502X2, Q502X4, Q504R6, Q504W7, Q504X9, Q52LP8, Q53EQ3, Q53ET8, Q53EV1, Q53EW6, Q53F23, Q53F55, Q53F62, Q53F85, Q53F91, Q53FA3, Q53FB0, Q53FC3, Q53FC7, Q53FE8, Q53FL4, Q53FM2, Q53FP3, Q53FP8, Q53FR9, Q53G01, Q53G14, Q53G50, Q53G71, Q53G83, Q53G92
53. Q53GA5, Q53GB0, Q53GE1, Q53GF4, Q53GI4, Q53GW0, Q53GZ6, Q53H37, Q53H87, Q53HB3, Q53HE2, Q53HG7, Q53HM1, Q53HV2, Q53HY9, Q53QD4, Q53R15, Q53R19, Q53RC5, Q53RG0, Q53SB5, Q53SS8, Q53T26, Q53TK1, Q53TN2, Q53X57, Q53X91, Q53XC2, Q53XC6, Q53XL1, Q53XL8, Q53XM5, Q53XR2, Q53XR6, Q53Y01, Q53Y03, Q53Y06, Q53Y25, Q53Y41, Q53Y51, Q53Y83, Q53Y97, Q53YD8, Q53YM3, Q541A5, Q543A1, Q546R4, Q548N1, Q549J4, Q549M8
54. Q549M9, Q549N0, Q549N3, Q54A15, Q54A98, Q562V5, Q573B4, Q58EZ8, Q58F29, Q59E96, Q59EA4, Q59EB5, Q59EE8, Q59EF4, Q59EF6, Q59EH2, Q59EH3, Q59EK1, Q59EK3, Q59EL2, Q59EM5, Q59EM9, Q59EN6, Q59ER9, Q59ET0, Q59ET3, Q59EX7, Q59F02, Q59F61, Q59F77, Q59F91, Q59F94, Q59FB7, Q59FD4, Q59FD9, Q59FE1, Q59FE7, Q59FG6, Q59FJ7, Q59FK4, Q59FM5, Q59FM7, Q59FP4, Q59FR3, Q59FY1, Q59FY4, Q59FZ8, Q59G02, Q59G28, Q59G63
55. Q59GB4, Q59GB8, Q59GK3, Q59GL9, Q59GM6, Q59GM8, Q59GN8, Q59GR8, Q59GT1, Q59H15, Q59H48, Q59H77, Q59H80, Q59H81, Q59H88, Q59H91, Q59H94, Q59HA3, Q59HB3, Q59HB5, Q59HD9, Q59HE3, Q59HE4, Q59HG1, Q59HG3, Q59HG6, Q5BJF5, Q5BJH1, Q5BKU8, Q5BKY6, Q5FWY2, Q5GIA6, Q5GIA7, Q5GJ67, Q5H9Q5, Q5HYE8, Q5HYF3, Q5HYF7, Q5HYG5, Q5HYG7, Q5HYH0, Q5HYM3, Q5JNW7, Q5JPB4, Q5JPB8, Q5JPC7, Q5JPD2, Q5JPJ8, Q5JQI0, Q5JQP4
56. Q5JR04, Q5JR95, Q5JRG1, Q5JUB8, Q5JVY0, Q5JVZ5, Q5JW30, Q5JW85, Q5JWD1, Q5JX83, Q5JXI2, Q5JXL9, Q5JY90, Q5JZB8, Q5LJA5, Q5MJQ3, Q5NV56, Q5QNY5, Q5QPE8, Q5QPM7, Q5QPR3, Q5RGS4, Q5RIB0, Q5RIB3, Q5RIB5, Q5SQI5, Q5SQI7, Q5SQQ7, Q5SRL0, Q5SRQ6, Q5SRT3, Q5ST81, Q5STV6, Q5SU16, Q5SWX3, Q5SY74, Q5SZG2, Q5T081, Q5T097, Q5T0G8, Q5T0S4, Q5T0W7, Q5T114, Q5T1Z0, Q5T2W9, Q5T2X4, Q5T321, Q5T3L8, Q5T457, Q5T4K5
57. Q5T4P9, Q5T5C7, Q5T697, Q5T6H7, Q5T6L4, Q5T6U8, Q5T6V7, Q5T765, Q5T7P5, Q5T7Y6, Q5T853, Q5T8P4, Q5T8Z1, Q5T9B7, Q5TA12, Q5TA56, Q5TA58, Q5TAQ4, Q5TB52, Q5TBB8, Q5TCI8, Q5TCU3, Q5TD07, Q5TDE9, Q5TE63, Q5TEH8, Q5TF85, Q5TF93, Q5TG12, Q5TGA6, Q5THN1, Q5THT1, Q5TIA5, Q5TYM6, Q5TZC3, Q5TZN3, Q5TZN6, Q5TZZ9, Q5U045, Q5U058, Q5U077, Q5U091, Q5U0D2, Q5U0E4, Q5U0E6, Q5U0N1, Q5U0Q1, Q5U5K4, Q5U5U6, Q5UBZ3
58. Q5UCE2, Q5UGI3, Q5URX0, Q5VT82, Q5VU08, Q5VU21, Q5VU50, Q5VU61, Q5VU77, Q5VUC6, Q5VUU6, Q5VV50, Q5VVD0, Q5VVV9, Q5VWC4, Q5VX58, Q5VXN5, Q5VXV3, Q5VY30, Q5VY60, Q5VYH9, Q5VZ30, Q5VZR0, Q5VZT6, Q5VZU9, Q5VZY9, Q5W0W2, Q5W125, Q5W150, Q5W9H1, Q5XG91, Q5XKL0, Q5XUU0, Q5ZEZ6, Q5ZF01, Q5ZPJ1, Q60FE5, Q63HJ8, Q63HP7, Q643R0, Q647K1, Q64FY1, Q658W2, Q658X5, Q658Z6, Q659C3, Q66K39, Q67BC3, Q68CY6, Q68CY7
59. Q68D27, Q68D39, Q68D60, Q68D73, Q68D78, Q68D97, Q68DA1, Q68DG8, Q68DM7, Q68DS0, Q68DU3, Q68DU9, Q68DY7, Q68DZ5, Q68E05, Q69YG1, Q69YP2, Q69YV3, Q6AHX3, Q6AWA7, Q6AWA9, Q6AWC5, Q6AZW6, Q6B0F7, Q6DCB0, Q6DEN2, Q6DKI0, Q6DKJ3, Q6FG25, Q6FG85, Q6FG93, Q6FGH5, Q6FGH9, Q6FGJ9, Q6FGL7, Q6FGM0, Q6FGN1, Q6FGP0, Q6FGP1, Q6FGP2, Q6FGS1, Q6FGU2, Q6FGU7, Q6FGV9, Q6FGX9, Q6FGY1, Q6FH20, Q6FH24, Q6FH36, Q6FH48
60. Q6FH91, Q6FHF7, Q6FHG5, Q6FHH6, Q6FHN3, Q6FHT8, Q6FHV6, Q6FHY4, Q6FHZ4, Q6FI14, Q6FI39, Q6FI58, Q6FIA3, Q6FIB4, Q6FIE9, Q6FIF1, Q6FIG4, Q6FII1, Q6GMQ7, Q6GPI0, Q6GSK5, Q6GX22, Q6H2G3, Q6I9V6, Q6IAI7, Q6IAL2, Q6IAL9, Q6IAP1, Q6IAQ1, Q6IAT1, Q6IAT7, Q6IAT9, Q6IAU3, Q6IAU5, Q6IAV3, Q6IAV4, Q6IAW1, Q6IAW3, Q6IAZ3, Q6IB24, Q6IB42, Q6IB98, Q6IBC8, Q6IBE5, Q6IBG4, Q6IBG8, Q6IBP4, Q6IBT1, Q6IBT3, Q6IBV1
61. Q6ICJ4, Q6ICL0, Q6ICM0, Q6ICM2, Q6ICN0, Q6ICP4, Q6ICQ8, Q6ICR9, Q6ICT4, Q6ICV4, Q6IN90, Q6IPC0, Q6IPE9, Q6IPK3, Q6IPS5, Q6IPS9, Q6IPX4, Q6IQ08, Q6IQ30, Q6IQ43, Q6JHV3, Q6L981, Q6L983, Q6LBS5, Q6LC01, Q6LC83, Q6MZF4, Q6MZK0, Q6MZM7, Q6MZP0, Q6MZP3, Q6MZQ3, Q6MZU1, Q6MZZ3, Q6N002, Q6N0B2, Q6NR77, Q6NSB6, Q6NSJ8, Q6NUK7, Q6NUQ9, Q6NVI1, Q6NVI2, Q6NVZ8, Q6NW12, Q6NW43, Q6NWY8, Q6NX51, Q6NXF2, Q6NYL1
62. Q6P088, Q6P0M4, Q6P0N6, Q6P0P0, Q6P0R2, Q6P0Y1, Q6P164, Q6P1K3, Q6P2H7, Q6P2R3, Q6P448, Q6P452, Q6P468, Q6P4A2, Q6P4B4, Q6P4D3, Q6P4J0, Q6P593, Q6P602, Q6P669, Q6P9C2, Q6P9G8, Q6PD56, Q6PD90, Q6PEJ5, Q6PEJ8, Q6PEJ9, Q6PEK7, Q6PEW6, Q6PF12, Q6PG46, Q6PH87, Q6PIA0, Q6PIA1, Q6PIF1, Q6PII6, Q6PIK7, Q6PIM4, Q6PIV8, Q6PJ05, Q6PJ06, Q6PJ22, Q6PJD3, Q6PJD5, Q6PJG3, Q6PJH3, Q6PJI1, Q6PJP3, Q6PJQ0, Q6PJW1
63. Q6PJX3, Q6PK50, Q6PK75, Q6PKA6, Q6PKC6, Q6PKD3, Q6PKF2, Q6PKH2, Q6PNN2, Q6Q9Z5, Q6T2V4, Q6TCH8, Q6TV06, Q6U7G8, Q6U8A4, Q6URC4, Q6V0K8, Q6VEQ4, Q6W6M8, Q6XCI7, Q6XGZ4, Q6XYB5, Q6YL38, Q6ZMU0, Q6ZN40, Q6ZN64, Q6ZN96, Q6ZNB1, Q6ZNC6, Q6ZP53, Q6ZPD6, Q6ZQV4, Q6ZR03, Q6ZR29, Q6ZRC2, Q6ZRT9, Q6ZRV0, Q6ZRV7, Q6ZSD7, Q6ZSR9, Q6ZT36, Q6ZT60, Q6ZTI3, Q6ZTQ7, Q6ZUC8, Q6ZUD6, Q6ZUN2, Q6ZUZ3, Q6ZVU3, Q6ZW30
64. Q70AK8, Q712V1, Q71SF7, Q75L79, Q75L80, Q75LH2, Q75MT5, Q769H0, Q76H82, Q76LA1, Q76MU0, Q7KYS4, Q7KYT6, Q7KZS0, Q7KZX8, Q7L1H2, Q7L2M7, Q7L4K8, Q7L4M3, Q7L4N0, Q7L7W2, Q7L8T7, Q7LDD5, Q7RTQ2, Q7Z2D7, Q7Z2R1, Q7Z2X1, Q7Z319, Q7Z330, Q7Z364, Q7Z376, Q7Z3A2, Q7Z3B7, Q7Z3E4, Q7Z3H1, Q7Z3H3, Q7Z3H6, Q7Z3L0, Q7Z3M0, Q7Z3N6, Q7Z3W2, Q7Z3X3, Q7Z4G2, Q7Z4L3, Q7Z4P3, Q7Z4W5, Q7Z511, Q7Z513, Q7Z549, Q7Z5F4
65. Q7Z5W8, Q7Z612, Q7Z658, Q7Z659, Q7Z670, Q7Z682, Q7Z6D5, Q7Z6N9, Q7Z726, Q7Z758, Q7Z759, Q7Z783, Q7Z790, Q7Z7A5, Q7Z7N5, Q86ST5, Q86SX1, Q86SY7, Q86SZ7, Q86SZ9, Q86T07, Q86T18, Q86T62, Q86T70, Q86TA5, Q86TA8, Q86TH3, Q86TH5, Q86TJ9, Q86TP4, Q86TS1, Q86TZ5, Q86U03, Q86U11, Q86U22, Q86UB8, Q86UY0, Q86V02, Q86V28, Q86V38, Q86VA4, Q86VB0, Q86VL0, Q86VM6, Q86VR1, Q86VZ3, Q86W61, Q86W77, Q86WA0, Q86WV7
66. Q86WV8, Q86X58, Q86X89, Q86XA8, Q86XC4, Q86XE2, Q86XZ8, Q86Y75, Q86YC8, Q86YI3, Q86YM9, Q86YN0, Q8IU65, Q8IU67, Q8IUN0, Q8IUN7, Q8IUQ5, Q8IUR2, Q8IUW1, Q8IVA8, Q8IVM9, Q8IVP1, Q8IVT4, Q8IW54, Q8IWE0, Q8IXA3, Q8IXA8, Q8IXW7, Q8IY43, Q8IY73, Q8IYG4, Q8IYN3, Q8IZ03, Q8IZ09, Q8IZ48, Q8IZ53, Q8IZB0, Q8IZM6, Q8IZN1, Q8J015, Q8N1G6, Q8N1K8, Q8N1P0, Q8N1Y9, Q8N210, Q8N236, Q8N274, Q8N2W3, Q8N381, Q8N3F4
67. Q8N3P8, Q8N3V9, Q8N433, Q8N450, Q8N4I8, Q8N4N7, Q8N4Q3, Q8N4S3, Q8N4W5, Q8N4Y1, Q8N508, Q8N516, Q8N532, Q8N5A0, Q8N5B3, Q8N5I0, Q8N5P9, Q8N5Z3, Q8N5Z9, Q8N618, Q8N619, Q8N6C9, Q8N6I9, Q8N6K4, Q8N6N5, Q8N774, Q8N799, Q8N7G1, Q8N7Q0, Q8N8J5, Q8N8L9, Q8N8P3, Q8N8R9, Q8N8X1, Q8N8Y1, Q8N959, Q8N9M3, Q8N9V0, Q8NA80, Q8NAK8, Q8NB41, Q8NBU0, Q8NBY1, Q8NC75, Q8NDM9, Q8NE88, Q8NEC6, Q8NF06, Q8NF22, Q8NHS7
68. Q8NHZ6, Q8TA90, Q8TAF6, Q8TAM4, Q8TAQ0, Q8TB46, Q8TB74, Q8TBJ7, Q8TBL5, Q8TBR0, Q8TC04, Q8TC83, Q8TC97, Q8TCA4, Q8TCE5, Q8TDR3, Q8TE01, Q8TEA6, Q8TEN0, Q8TES3, Q8WUK8, Q8WUV3, Q8WVC2, Q8WVD2, Q8WW10, Q8WW55, Q8WWA6, Q8WWB2, Q8WWE8, Q8WX35, Q8WY44, Q8WYH2, Q8WYH5, Q8WYU6, Q8WYV3, Q8WYX9, Q8WYY9, Q92927, Q92967, Q969Z2, Q96AM0, Q96AW5, Q96BA2, Q96BA4, Q96BA5, Q96BA7, Q96BE0, Q96C32, Q96C95, Q96CE4
69. Q96CJ7, Q96CP1, Q96CU4, Q96CV8, Q96CY7, Q96D16, Q96D30, Q96D37, Q96D88, Q96DE7, Q96DP1, Q96DX9, Q96DZ8, Q96E03, Q96E88, Q96EE9, Q96EL6, Q96ES0, Q96ET4, Q96F31, Q96FF1, Q96FI0, Q96FT4, Q96FY7, Q96G38, Q96GL6, Q96GZ3, Q96HC9, Q96HD4, Q96HH0, Q96HY3, Q96HZ0, Q96I11, Q96I49, Q96I65, Q96I87, Q96IA0, Q96IF9, Q96II5, Q96IQ6, Q96IS6, Q96J17, Q96J85, Q96JQ3, Q96K08, Q96K97, Q96KT3, Q96LM8, Q96LN2, Q96MR4
70. Q96MS1, Q96NT7, Q96P72, Q96P81, Q96Q33, Q96QB5, Q96QB9, Q96QL0, Q96RS2, Q96T11, Q96TE0, Q99499, Q99565, Q99770, Q9BPW0, Q9BPX4, Q9BR81, Q9BRG6, Q9BRL4, Q9BRL5, Q9BRX7, Q9BS48, Q9BS75, Q9BSA0, Q9BSH9, Q9BSR4, Q9BTB7, Q9BU08, Q9BU62, Q9BUI6, Q9BV07, Q9BVE2, Q9BVH8, Q9BVS9, Q9BVT6, Q9BVU3, Q9BWD7, Q9BWJ1, Q9BWU5, Q9BX88, Q9BX90, Q9BX91, Q9BXH2, Q9GZQ5, Q9H2G0, Q9H2J8, Q9H2L9, Q9H2M2, Q9H2R7, Q9H398
71. Q9H4D1, Q9H4N4, Q9H4N8, Q9H5C8, Q9H5W7, Q9H614, Q9H616, Q9H641, Q9H669, Q9H6Q5, Q9H6S7, Q9H6U9, Q9H6Y0, Q9H7C1, Q9H7R2, Q9H7U7, Q9H8B3, Q9H8E5, Q9H8N9, Q9H9H3, Q9H9J5, Q9H9M3, Q9HA31, Q9HA84, Q9HAV2, Q9HBB2, Q9HBQ7, Q9HCK3, Q9NPK3, Q9NQ82, Q9NRC3, Q9NRW8, Q9NSJ5, Q9NSM7, Q9NSW6, Q9NSW9, Q9NT06, Q9NTF0, Q9NTG0, Q9NUU0, Q9NUU4, Q9NW71, Q9NW91, Q9NWJ6, Q9NX22, Q9NX84, Q9NX98, Q9NXV7, Q9NXW1, Q9NYE8
72. Q9NZ23, Q9NZ48, Q9P0T5, Q9P0U0, Q9P1M2, Q9P1S2, Q9UBT1, Q9UF51, Q9UFG7, Q9UFM0, Q9UFQ0, Q9UFV9, Q9UFY1, Q9UG07, Q9UK51, Q9UME6, Q9UMK5, Q9UMP2, Q9UQC1, Q9UQL0, Q9Y3H6, Q9Y3L8, Q9Y3Z0, Q9Y406, Q9Y464, Q9Y4B3, Q9Y4M3, Q9Y4T0, Q9Y5A3, Q9Y633, Q9Y6E3, Q9Y6J7, QARS1, QDPR, QKI, QNG1, QPCT, QPRT, QRICH1, QRICH2, QRSL1, QSER1, QSOX1, QTRT1, QTRT2, R3HCC1, R3HDM1, R3HDM4, R4GMQ1, R4GMX3
73. R4GNA2, RAB10, RAB11A, RAB11B, RAB11FIP1, RAB11FIP2, RAB11FIP3, RAB11FIP4, RAB11FIP5, RAB12, RAB13, RAB14, RAB15, RAB17, RAB18, RAB19, RAB1A, RAB1B, RAB1C, RAB20, RAB21, RAB23, RAB24, RAB25, RAB26, RAB27A, RAB27B, RAB28, RAB29, RAB2B, RAB30, RAB31, RAB32, RAB33A, RAB33B, RAB34, RAB35, RAB36, RAB37, RAB38, RAB39A, RAB39B, RAB3A, RAB3B, RAB3C, RAB3D, RAB3GAP1, RAB3GAP2, RAB3IL1, RAB3IP
74. RAB40A, RAB40AL, RAB40B, RAB40C, RAB41, RAB43, RAB4A, RAB4B, RAB5A, RAB5B, RAB5C, RAB5IF, RAB6A, RAB6B, RAB6C, RAB7A, RAB7B, RAB8A, RAB8B, RAB9A, RAB9B, RABAC1, RABEP1, RABEP2, RABEPK, RABGAP1, RABGAP1L, RABGEF1, RABGGTA, RABGGTB, RABIF, RABL2A, RABL2B, RABL3, RABL6, RAC1, RAC2, RAC3, RACGAP1, RACK1, RAD1, RAD17, RAD18, RAD21, RAD21L1, RAD23A, RAD23B, RAD50, RAD51, RAD51C

Category: cytosol (part 3 of 4)